UDP-2,4-diacetamido-2,4,6-trideoxy-beta-L-idose
KEGG compound C22252

Properties:
Formula: C19H30N4O16P2
Exact mass: 632.1132
Mol weight: 632.41

Reactions:
UDP-4-amino-4,6-dideoxy-N-acetyl-beta-L-idosamine + Acetyl-CoA <=> UDP-2,4-diacetamido-2,4,6-trideoxy-beta-L-idose + CoA (R12561, EC 2.3.1.-)
UDP-2,4-diacetamido-2,4,6-trideoxy-beta-L-idose <=> UDP-2,4-diacetamido-2,4,6-trideoxy-beta-L-gulose (R12563, EC 5.1.3.-)

Pathways:
O-Antigen nucleotide sugar biosynthesis (map00541)
Metabolic pathways (map01100)
Biosynthesis of nucleotide sugars (map01250)

Modules:
CMP-8eLeg5Ac7Ac biosynthesis, UDP-GlcNAc => CMP-8eLeg5Ac7Ac (M01008)
